KRT73 (Homo sapiens): relations recorded in Comparative Toxicogenomics Database

KRT73 is affected by 1-chloro-2,4-dinitrobenzene; 17beta-hydroxy-5alpha-androstan-3-one [PMID 29581250]; Lactic Acid [PMID 30851411]; atrazine [PMID 22378314]; benzo[a]pyrene [PMID 27901495]; bisphenol A [PMID 31601247]; fonofos [PMID 22847954]; parathion [PMID 22847954]; terbufos [PMID 22847954].